4-Nitroquinoline N-oxide
KEGG compound C03474
Also called: 4-Nitroquinoline 1-oxide; Nitrochin

Properties:
* Formula: C9H6N2O3
* Exact mass: 190.0378
* Mol weight: 190.16

Reactions:
* 4-Nitroquinoline N-oxide + 2 NADH + 2 H+ <=> 4-Hydroxyaminoquinoline N-oxide + 2 NAD+ + H2O (R04228, EC 1.7.1.9)
* 4-Nitroquinoline N-oxide + 2 NADPH + 2 H+ <=> 4-Hydroxyaminoquinoline N-oxide + 2 NADP+ + H2O (R04229, EC 1.7.1.9)

Cross-references:
* CAS: 56-57-5
* PubChem: 6291
* ChEBI: 16907
* PDB-CCD: YHX[PDBj]
* NIKKAJI: J2.321C
